Regulator: KISS1R
Type: protein
Organism: Homo sapiens
Identifier: Q969F8
Protein name: KiSS-1 receptor

Targets:
KISS1R up-regulates the activity of GNA14 by binding. PMID 31160049
KISS1R up-regulates the activity of GNA15 by binding. PMID 37742189
KISS1R up-regulates the activity of GNAQ by binding. PMID 31160049, PMID 37742189